Pathway figure: Synthetic Methods for the Preparation of Conformationally Restricted Analogues of Nicotine
Paper: Synthetic Methods for the Preparation of Conformationally Restricted Analogues of Nicotine. Biswajit Panda, et al. Molecules. 2021 Dec;26(24):7544. PMC8706964, S6

Caption: Synthesis of conformationally restricted nicotine analogue 8 reported in 2005 by Panda et al. []. The catalytic species involved in the synthetic pathway are indicated in blue.
